MNXR157418: Fatty Acid Beta Oxidation Trans (C10:1->C10:2), Mitochondrial

Reaction: FADH2 (MNXM1105762) + 2 H(+) (MNXM1) + Cis2Trans4Decadienoyl Coenzyme A (MNXM744672) = FAD (MNXM1364149) + Trans4Decenoyl Coenzyme A (MNXM744903)
Mass and charge balanced.
Compounds:
- FADH2 (MNXM1105762; chebi:58307), C27H33N9O15P2, charge -2, SMILES CC1=CC2=C(C=C1C)N(C[C@H](O)[C@H](O)[C@H](O)COP(=O)([O-])OP(=O)([O-])OC[C@H]1O[C@@H](N3C=NC4=C3N=CN=C4N)[C@H](O)[C@@H]1O)C1=C(N2)C(=O)NC(=O)N1
- H(+) (MNXM1; mnx:PROTON), H, charge 1, SMILES [H+]
- Cis2Trans4Decadienoyl Coenzyme A (MNXM744672; biggM:ctdecdcoa), C31H46N7O17P3S, charge -4, SMILES CCCCC/C=C/C=C\C(=O)SCCNC(=O)CCNC(=O)[C@H](O)C(C)(C)COP(=O)([O-])OP(=O)([O-])OC[C@H]1O[C@@H](N2C=NC3=C(N)N=CN=C32)[C@H](O)[C@@H]1OP(=O)([O-])[O-]
- FAD (MNXM1364149; chebi:57692), C27H33N9O15P2, charge 0, SMILES CC1=CC2=C(C=C1C)N(C[C@H](O)[C@H](O)[C@H](O)COP(=O)(O)OP(=O)(O)OC[C@H]1O[C@@H](N3C=NC4=C3N=CN=C4N)[C@H](O)[C@@H]1O)C1=NC(=O)NC(=O)C1=N2
- Trans4Decenoyl Coenzyme A (MNXM744903; biggM:tdec4ecoa), C31H48N7O17P3S, charge -4, SMILES CCCCCC=CCCC(=O)SCCNC(=O)CCNC(=O)[C@H](O)C(C)(C)COP(=O)([O-])OP(=O)([O-])OC[C@H]1O[C@@H](N2C=NC3=C(N)N=CN=C32)[C@H](O)[C@@H]1OP(=O)([O-])[O-]

The same reaction in each source database:
- BiGG FAOXTC101TC102m (Fatty Acid Beta Oxidation Trans (C10:1->C10:2), Mitochondrial): Flavin adenine dinucleotide reduced + Cis2Trans4Decadienoyl Coenzyme A = Flavin adenine dinucleotide oxidized + Trans4Decenoyl Coenzyme A
